Lipopolysaccharide biosynthesis

26 reactions in ModelSEED biochemistry, ordered through shared intermediates.

1. phosphoenolpyruvate:D-arabinose-5-phosphate C-(1-carboxyvinyl)transferase (phosphate-hydrolysing, 2-carboxy-2-oxoethyl-forming) (rxn02331): H2O + Phosphoenolpyruvate + D-Arabinose5-phosphate => Phosphate + 3-Deoxy-D-manno-octulosonate8-phosphate. EC 2.5.1.55, 4.1.2.16; dG'0 -16.8 +/- 0.7 kcal/mol (eQuilibrator)
2. 3-Deoxy-D-manno-octulosonate-8-phosphate 8-phosphohydrolase (rxn02404): H2O + 3-Deoxy-D-manno-octulosonate8-phosphate <=> Phosphate + KDO. EC 3.1.3.45; dG'0 -1.8 +/- 0.5 kcal/mol (eQuilibrator)
3. CTP:3-deoxy-D-manno-octulosonate cytidylyltransferase (rxn02405): CTP + KDO => PPi + CMP-KDO. EC 2.7.7.38
4. CMP-3-deoxy-D-manno-oct-2-ulosonate:lipid IVA 3-deoxy-D-manno-oct-2-ulosonate transferase (rxn03182): CMP-KDO + Lipid IV(A) => CMP + H+ + KDO-lipid IV(A). EC 2.4.99.12
5. CMP-3-deoxy-D-manno-oct-2-ulosonate:(KDO)-lipid IVA 3-deoxy-D-manno-oct-2-ulosonate transferase (rxn03439): CMP-KDO + KDO-lipid IV(A) => CMP + H+ + kdo2-lipid iva. EC 2.4.99.13
6. UDP-2,3-bis[(3R)-3-hydroxymyristoyl]-alpha-D-glucosamine 2,3-bis[(3R)-3-hydroxymyristoyl]-beta-D-glucosaminyl 1-phosphate phosphohydrolase (rxn03130): H2O + UDP-2,3-bis(3-hydroxytetradecanoyl)glucosamine => 2 H+ + UMP + Lipid X. EC 3.6.1.54
7. UDP-2,3-bis(3-hydroxytetradecanoyl)glucosamine:2,3-bis-(3-hydroxytetradecanoyl)-alpha-D-glucosaminyl-1-phosphate 2,3-bis(3-hydroxytetradecanoyl)-glucosaminyltransferase (rxn03159): UDP-2,3-bis(3-hydroxytetradecanoyl)glucosamine + Lipid X <=> UDP + H+ + Lipid A disaccharide. EC 2.4.1.182; dG'0 -3.6 +/- 0.5 kcal/mol (eQuilibrator)
8. ATP:2,3,2',3'-tetrakis(3-hydroxytetradecanoyl)-D-glucosaminyl-beta-D-1,6-glucosaminyl-alpha-phosphate 4-O'-phosphotransferase (rxn03181): ATP + Lipid A disaccharide <=> ADP + H+ + Lipid IV(A). EC 2.7.1.130; dG'0 -2.6 +/- 0.4 kcal/mol (eQuilibrator)
9. D-glycero-beta-D-manno-heptose-7-phosphate aldose-ketose-isomerase (rxn03917): Sedoheptulose7-phosphate <=> D-Glycero-D-manno-heptose7-phosphate. EC 5.3.1.28; dG'0 0.6 +/- 0.6 kcal/mol (eQuilibrator)
10. ATP:D-glycero-beta-D-manno-heptose 7-phosphate 1-phosphotransferase (rxn03918): ATP + D-Glycero-D-manno-heptose7-phosphate <=> ADP + H+ + D-Glycero-D-manno-heptose1-7-bisphosphate. EC 2.7.1.167; dG'0 -2.6 +/- 0.4 kcal/mol (eQuilibrator)
11. D-glycero-beta-D-manno-heptose 1,7-bisphosphate 7-phosphohydrolase (rxn03919): H2O + D-Glycero-D-manno-heptose1-7-bisphosphate <=> Phosphate + D-Glycero-D-manno-heptose1-phosphate. EC 3.1.3.82; dG'0 -3.5 +/- 1.5 kcal/mol (dGPredictor)
12. ATP:D-glycero-beta-D-manno-heptose 1-phosphate adenylyltransferase (rxn03916): ATP + H+ + D-Glycero-D-manno-heptose1-phosphate <=> PPi + ADP-D-glycero-D-manno-heptose. EC 2.7.7.70
13. ADP-D-glycero-D-manno-heptose 6-epimerase (rxn03511): ADP-D-glycero-D-manno-heptose <=> ADP-L-glycero-D-manno-heptose. EC 5.1.3.20; dG'0 0.0 +/- 0.0 kcal/mol (eQuilibrator)
14. UDPglucose:lipopolysaccharide glucosyltransferase (rxn06065): UDP-glucose + LPS <=> UDP + D-Glucosyllipopolysaccharide. EC 2.4.1.-, 2.4.1.58
15. UDP-N-acetyl-D-glucosamine:lipopolysaccharide N-acetylglucosaminyltransferase (rxn06067): UDP-N-acetylglucosamine + LPS <=> UDP + N-Acetyl-D-glucosaminyllipopolysaccharide. EC 2.4.1.56
16. UDPgalactose:lipopolysaccharide 3-alpha-D-galactosyltransferase (rxn06068): UDP-galactose + LPS <=> UDP + 3-alpha-D-Galactosyl-[lipopolysaccharide glucose]. EC 2.4.1.44
17. (3R)-3-hydroxymyristoyl-[acyl-carrier protein]:UDP-3-O-[(3R)-3-hydroxymyristoyl]-alpha-D-glucosamine N-acetyltransferase (rxn06723): UDP-2,3-bis(3-hydroxytetradecanoyl)glucosamine + ACP <=> UDP-3-O-(beta-hydroxymyristoyl)-D-glucosamine + HMA. EC 2.3.1.191
18. (R)-3-Hydroxytetradecanoly-[acyl-carrier-protein]:UDP-N-acetyl-glucosamine 3-O-(3-hydroxytetradecanoyl)transferase (rxn06729): UDP-N-acetylglucosamine + H+ + HMA <=> UDP-3-O-(beta-hydroxymyristoyl)-N-acetylglucosamine + ACP. EC 2.3.1.129
19. UDP-3-O-[(3R)-3-hydroxymyristoyl]-N-acetylglucosamine amidohydrolase (rxn03146): H2O + UDP-3-O-(beta-hydroxymyristoyl)-N-acetylglucosamine <=> Acetate + UDP-3-O-(beta-hydroxymyristoyl)-D-glucosamine. EC 3.5.1.108; dG'0 -2.1 +/- 0.6 kcal/mol (eQuilibrator)
20. R05075 (rxn06848): kdo2-lipid a + ACP <=> Lauroyl-KDO2-lipid IV(A) + Myristoyl-ACP. EC 2.3.1.-
21. R05146 (rxn06865): Lauroyl-KDO2-lipid IV(A) + ACP <=> kdo2-lipid iva + Dodecanoyl-ACP. EC 2.3.1.-, 2.3.1.241
22. D-glycero-alpha-D-manno-heptose 7-phosphate aldose-ketose-isomerase (rxn16611): Sedoheptulose7-phosphate <=> D-glycero-alpha-D-manno-Heptose 7-phosphate. EC 5.3.1.28; dG'0 0.6 +/- 0.6 kcal/mol (eQuilibrator)
23. ATP:D-glycero-alpha-D-manno-heptose 7-phosphate 1-phosphotransferase (rxn16612): ATP + D-glycero-alpha-D-manno-Heptose 7-phosphate <=> ADP + H+ + D-glycero-alpha-D-manno-Heptose 1,7-bisphosphate. EC 2.7.1.168; dG'0 -2.6 +/- 0.4 kcal/mol (eQuilibrator)
24. D-glycero-alpha-D-manno-heptose 1,7-bisphosphate 7-phosphohydrolase (rxn16613): H2O + D-glycero-alpha-D-manno-Heptose 1,7-bisphosphate <=> Phosphate + D-glycero-alpha-D-manno-Heptose 1-phosphate. EC 3.1.3.83; dG'0 -3.5 +/- 1.5 kcal/mol (dGPredictor)
25. GTP:D-glycero-alpha-D-manno-heptose 1-phosphate guanylyltransferase (rxn16614): GTP + H+ + D-glycero-alpha-D-manno-Heptose 1-phosphate <=> PPi + GDP-D-glycero-alpha-D-manno-heptose. EC 2.7.7.71; dG'0 0.6 +/- 1.5 kcal/mol (dGPredictor)
26. ATP:(KDO)-lipid IVA 3-deoxy-alpha-D-manno-oct-2-ulopyranose 4-phosphotransferase (rxn16609): ATP + KDO-lipid IV(A) <=> ADP + H+ + 4-O-Phospho-alpha-Kdo-(2->6)-lipid IVA. EC 2.7.1.166; dG'0 -4.9 +/- 0.4 kcal/mol (eQuilibrator)